MED13 (mediator complex subunit 13)
Signalling relations curated in SPIKE. Organism: Homo sapiens.

Interacts with: MED10 (Y2H) [PMID 17145710]; MED29 (Y2H) [PMID 17145710]; MED9 (Y2H) [PMID 17145710]; CCNC (Y2H) [PMID 17290221]; MED23 (Y2H) [PMID 12421765, 17145710]; MED26 (Y2H) [PMID 17145710]; MED19 (Y2H) [PMID 17145710]; CDK19 (Y2H) [PMID 17145710]